Pathway figure: Summary of the metabolic pathway from glucose to l-glutamate in C
Paper: Altered Metabolic Flux due to Deletion of odhA causes l-Glutamate Overproduction in Corynebacterium glutamicum . Yoko Asakura, et al. Appl Environ Microbiol. 2007 Feb;73(4):1308-1319. PMC1828640, F1

Caption: Summary of the metabolic pathway from glucose to l-glutamate in C. glutamicum.
